SCEL: innate immunity interactions
Curated in InnateDB. Organism: Homo sapiens.

- APP interacts with SCEL (physical association). protein array, PMID 21832049